Measured equilibrium constants and enthalpies of enzyme-catalysed reactions
5,10-methenyltetrahydrofolate(aq) + H2O(l) = 10-formyltetrahydrofolate(aq)
  Greenberg D.M.; Methods Enzymol.; 6 386 (1963). Method: spectrophotometry. Buffer: potassium maleate (1.0 mol dm-3).
  - K' 4.2, T 298.15 K, pH 6.5, rating C
5,10-methenyltetrahydrofolate(aq) + H2O(l) = 10-formyltetrahydrofolate(aq)
  Kay L.D.; Osborn M.J.; Hatefi I.; Huennekens F.M.; J. Biol. Chem.; 235 195 (1960). Method: spectrophotometry. Buffer: citrate phosphate and acetate.
  - K' 0.0733, T 298.15 K, pH 4.74, rating B
  - K' 0.127, T 298.15 K, pH 5.2, rating B
  - K' 0.221, T 298.15 K, pH 5.2, rating B
  - K' 11, T 298.15 K, pH 7, rating B
  - K' 12.7, T 298.15 K, pH 7.13, rating B
  - K' 0.818, T 298.15 K, pH 5.7, rating B
5,10-methenyltetrahydrofolate(aq) + H2O(l) = 10-formyltetrahydrofolate(aq)
  Suzuki N.; Iwai K.; Plant Cell Physiol.; 14 319 (1973). Method: spectrophotometry. Buffer: potassium maleate.
  - K' 50, T 298.15 K, pH 7, rating C
5,10-methenyltetrahydrofolate(aq) + H2O(l) = 10-formyltetrahydrofolate(aq)
  Lombrozo L.; Greenberg D.M.; Arch. Biochem. Biophys.; 118 297 (1967). Method: spectrophotometry. Buffer: potassium citrate (0.11 mol dm-3).
  - K' 1.84, T 298.15 K, pH 6.5, rating C

Thermodynamics of the reactions of methenyltetrahydrofolate cyclohydrolase (EC 3.5.4.9), NIST TECRDB.